miR-340 is involved in the regulation of cancer cell apoptosis
miR-340: A multifunctional role in human malignant diseases. Zheng Huang, et al. Int J Biol Sci. 2021;17(1):236-246. PMC7757049, Figure 4

miR-340 is involved in the regulation of cancer cell apoptosis. Upregulated miR-340 inhibits NF-κB1, BAG3, and STATS as well as its downstream Wnt/β-catenin signaling pathway, which induces cell apoptosis, while it inhibits the expression of SOCS3 but suppresses apoptosis by regulating the JAK-STAT signaling pathway.

Text mining of the figure suggests these Homo sapiens genes: STAT3, BAG3, SOCS3, CTNNB1
